Lhcgr (MGI:MGI:96783)
Organism: Mus musculus
Type: Gene Ontology causal activity model

Annotated activities:
- Lhcgr has choriogonadotropin hormone receptor activity [mutant phenotype: PMID 11145748]
- Lhcgr has luteinizing hormone receptor activity [author statement supported by traceable reference: PMID 1311310]
- Lhcgr acts causally upstream of or within development of animal secondary male sexual characteristics [mutant phenotype: PMID 11145748]
- Lhcgr acts causally upstream of or within uterus development (results in development of uterus) [mutant phenotype: PMID 11145748]
- Lhcgr acts causally upstream of or within spermatogenesis [mutant phenotype: PMID 11145748]
- Lhcgr acts causally upstream of or within female gonad development [mutant phenotype: PMID 15951841]
- Lhcgr acts causally upstream of or within ovarian follicle development [mutant phenotype: PMID 11145748]
- Lhcgr acts causally upstream of or within male gonad development [mutant phenotype: PMID 11145748]
- Lhcgr acts causally upstream of or within seminiferous tubule development (results in development of testis) [mutant phenotype: PMID 11145748]
- Lhcgr acts causally upstream of or within ovulation cycle process [mutant phenotype: PMID 11145748]
- Lhcgr acts causally upstream of or within regulation of steroid hormone biosynthetic process [mutant phenotype: PMID 11145748]